Pathway: 1-deoxy-D-xylulose 5-phosphate biosynthesis
Organism: Salmonella choleraesuis (strain SC-B67)

Class: Metabolic intermediate biosynthesis

Sub-pathway: 1-deoxy-D-xylulose 5-phosphate from D-glyceraldehyde 3-phosphate and pyruvate
Step 1 of 1: 1-deoxy-D-xylulose-5-phosphate synthase, gene dxs (SCH_0463), UniProt Q57SE2, EC 2.2.1.7
  D-glyceraldehyde 3-phosphate + pyruvate + H(+) = 1-deoxy-D-xylulose 5-phosphate + CO2 [RHEA:12605]
  Cofactors: Mg(2+), thiamine diphosphate
  Evidence for the pathway: by sequence model
